hemigossypolone (cpd25819) in ModelSEED biochemistry

formula C15H16O5, charge 0, mass 276.0; SMILES Cc1cc(O)c2c(C=O)c(O)c(O)c(C(C)C)c2c1O; InChIKey NMDGFQKJJWSYMY-UHFFFAOYSA-N

MetaCyc CPD-9749

Formed in:
- Hemigossypol => hemigossypolone (rxn25420)
Consumed in:
- Myrcene + hemigossypolone <=> 3 H+ + HH2 (rxn25421)
- Myrcene + hemigossypolone <=> 3 H+ + HH3 (rxn25422)
- beta-Ocimene + hemigossypolone => 3 H+ + HH1 (rxn25423)
- beta-Ocimene + hemigossypolone => 3 H+ + HH4 (rxn25424)
- beta-Ocimene + Acceptor + hemigossypolone <=> HH1 + Donor-H2 (rxn41237)
- Myrcene + Acceptor + hemigossypolone <=> HH3 + Donor-H2 (rxn43067)
- beta-Ocimene + Acceptor + hemigossypolone <=> HH4 + Donor-H2 (rxn43664)
- Myrcene + Acceptor + hemigossypolone <=> HH2 + Donor-H2 (rxn46912)